Organism: Homo sapiens
Category: Drug Action

## Compounds and other labels in the diagram
Valdecoxib

Pathway: Valdecoxib Drug Metabolism Action Pathway (PW144697)